Organism: Escherichia coli K-12 MG1655
General function: viral entry into host cell
Specific function: Integrase is necessary for integration of the phage into the host genome by site-specific recombination. In conjunction with excisionase, integrase is also necessary for excision of the prophage from the host genome.

## Gene Ontology
Function: DNA integration; DNA recombination; establishment of integrated proviral latency; identical protein binding; provirus excision; sequence-specific DNA binding; viral entry into host cell

Protein: Putative prophage CPS-53 integrase (intS, b2349, UniProt P37326)